An enzyme

## Reaction
  L-rhamnose + NAD(P)+ = L-rhamnono-1,4-lactone + NAD(P)H + H+

## Reactions in KEGG
  L-Rhamnose + NADP+ <=> L-Rhamnono-1,4-lactone + NADPH + H+ (R10788)
  L-Rhamnose + NAD+ <=> L-Rhamnono-1,4-lactone + NADH + H+ (R10995)

## Substrates
  L-rhamnose; NAD+; NADP+

## Products
  L-rhamnono-1,4-lactone; NADH; NADPH; H+

## Pathways
  Fructose and mannose metabolism (map00051)
  Metabolic pathways (map01100)
  Microbial metabolism in diverse environments (map01120)

The enzyme described above: L-rhamnose 1-dehydrogenase [NAD(P)+]
EC 1.1.1.378
Class: Oxidoreductases > Acting on the CH-OH group of donors > With NAD+ or NADP+ as acceptor
Systematic name: L-rhamnose:NAD(P)+ 1-oxidoreductase

## Comment
  The enzyme, which occurs in the bacteria Azotobacter vinelandii and Sphingomonas sp. SKA58, is part of the non-phosphorylative degradation pathway for L-rhamnose. The enzyme differs in cofactor specificity from EC 1.1.1.173, L-rhamnose 1-dehydrogenase, which is specific for NAD+ and EC 1.1.1.377, L-rhamnose 1-dehydrogenase (NADP+).

## Orthologs
  L-rhamnose 1-dehydrogenase (LRA1, K18337)

## History
  EC 1.1.1.378 created 2014

## References
  Watanabe S et al. Eukaryotic and bacterial gene clusters related to an alternative pathway of nonphosphorylated L-rhamnose metabolism. J Biol Chem 283:20372-82 (2008) PMID:18505728
  Watanabe S and Makino K. Novel modified version of nonphosphorylated sugar metabolism--an alternative L-rhamnose pathway of Sphingomonas sp. FEBS J 276:1554-67 (2009) PMID:19187228
